favipiravir
Mesocricetus auratus, Comparative Toxicogenomics Database, MeSH C462182

Effects on cell and tissue processes:
- favipiravir results in decreased viral RNA genome replication (PMID 29765101)
